EHMT2 methylates histone H1-4 at Lys-26, creating a docking site for CBX5/HP1 (Human).
Organism: Homo sapiens
Type: Gene Ontology causal activity model
Gene products: CBX5, EHMT2, H1-4

Steps, upstream to downstream:
1. H1-4K26 methyltransferase activity, enabled by EHMT2 [direct assay: PMID 19144645]
   input: H1-4 [PMID 19144645]
   occurs in: chromatin [PMID 11316813]
   part of: chromosome condensation [PMID 16127177]
   removes input for (-) step 3 (CBX5 histone H1K26me1 reader activity) [direct assay: PMID 19144645]
2. structural constituent of chromatin, enabled by H1-4 [direct assay: PMID 40240600]
   occurs in: heterochromatin [PMID 40240600]
   part of: chromosome condensation [PMID 40240600]
   directly positively regulates (+) step 3 (CBX5 histone H1K26me1 reader activity) [direct assay: PMID 40240600]
3. histone H1K26me1 reader activity, enabled by CBX5 [direct assay: PMID 16127177]
   occurs in: heterochromatin [PMID 16127177]
   part of: chromosome condensation [PMID 16127177]